Organism: Homo sapiens
Assembly: Heterodimer

Components:
F8A1 (40-kDa huntingtin-associated protein, UniProt P23610), 1 copy
HTT (Huntingtin, UniProt P42858), 1 copy

Disease: Huntington disease (HD, [143100]): a neurodegenerative disorder characterized by involuntary movements (chorea), general motor impairment, psychiatric disorders and dementia. Onset of the disease occurs usually in the third or fourth decade of life. Onset and clinical course depend on the degree of poly-Gln repeat expansion, longer expansions resulting in earlier onset and more severe clinical manifestations. Neuropathology of Huntington disease displays a distinctive pattern with loss of neurons, especially in the caudate and putamen. HD is caused by a heterozygous expanded trinucleotide repeat (CAG)n, encoding glutamine, in HTT.
PDB structures: 8VLX, 6X9O, 7DXJ, 6EZ8, 8W15, 8SAH, 7DXK
EMDB maps: EMD-30911, EMD-30912, EMD-28766, EMD-43347, EMD-43715
hu.MAP: huMAP3_15144.1
Evidence: physical interaction evidence used in manual assertion (ECO:0000353); intact:EBI-54955642
References: PMID 29466333, PMID 34880419, PMID 35853002, PMID 38744826, PMID 16476778, PMID 39909923

Complex: Huntingtin-HAP40 endosomal complex
Complex Portal accession: CPX-11549
Also called: HAP40-HD complex; HAP40-HTT complex

The HTT-HAP40 complex plays several key biological roles, including maintaining protein stability, regulating intracellular transport, and modulating cellular homeostasis. The complex acts as a RAB5A (P20339) effector, regulating early endosome motility by recruiting kinesins-1 and -3 to facilitate anterograde motility along microtubules, thereby affecting intracellular cargo transport and membrane dynamics. Binding of F8A1 to HTT is thought to reduce the aggregation and toxicity of mutant HTT in Huntington’s disease, and to promote its proteasomal degradation via K48-linked ubiquitination.

Properties: HTT HEAT repeats form a large solenoid-like structure at the N-terminal region of the protein and a more compact C-terminal region. The N-HEAT and C-HEAT regions are connected by a bridge domain, composed of repetitive alpha-helical structures with F8A1 sandwiched between these regions. F8A1 binds in a cleft and interacts with three HTT domains through hydrophobic and electrostatic interactions to stabilize the conformation of HTT, and in doing so, F8A1 plays a key role in regulating the conformation of HTT. However, both proteins are mutually dependent on maintaining stability. HTT typically adopts a globular helical structure, but polyglutamine expansion disrupts this conformation, potentially altering the orientation and dynamics of its intrinsically disordered regions.

Gene Ontology: intracellular transport (GO:0046907); early endosome (GO:0005769); endosomal transport (GO:0016197); cytoplasm (GO:0005737); intracellular protein transport (GO:0006886)